Metabolic pathways in the periplasm and the cytoplasm
Combined Fluxomics and Transcriptomics Analysis of Glucose Catabolism via a Partially Cyclic Pentose Phosphate Pathway in Gluconobacter oxydans 621H. Tanja Hanke, et al. Appl Environ Microbiol. 2013 Apr;79(7):2336-2348. PMC3623255, F3

In vivo flux distribution of G. oxydans during growth with glucose at 8.0 h (sample point I, panel A) and 14.25 h (sample point II, panel B) after switch of naturally labeled to specifically 13C-labeled glucose (GLC). The network diagram shows the metabolic pathways in the periplasm and the cytoplasm that were in the focus of the 13C-MFA study. Metabolites are represented by rectangles (white, extracellular; pink, periplasmic; orange, cytoplasmic). Flux values (yellow hexagons) at sampling times are related to 100% glucose (sample point I, panel A) or gluconate (sample point II, panel B) uptake. The width of each flux edge is scaled proportional to its underlying value; flux arrows are pointing in net flux direction. For abbreviations of flux and metabolite names used in the model, see Table S3.2 and S3.3 in the supplemental material. Absolute net flux values are given in the supplemental material (see Table S3.4).

Candidate Homo sapiens genes, from OCR of the figure and alias matching: GAD2, PPL, PGP
